Notch signaling pathway
Organism: Homo sapiens
Source: CPAD, pathway

Members (11):
1. FOXA1, HNF1B, KRT19, MDK, NR4A3, POFUT1, RUNX3, STRAP, TFAP2A, THY1, YAP1